One subsystem of iECD_1391, a genome-scale metabolic model of Escherichia coli BL21(DE3): 9 reactions and 8 genes.

1. Aminoacetone:oxygen oxidoreductase(deaminating)(flavin-containing), EC 1.4.3.4, 1.4.3.21, 1.4.3.6
   Aminoacetone + H2O + O2 => Hydrogen peroxide + Methylglyoxal + Ammonium  (cytosol)

2. Aldose reductase (methylglyoxal), EC 1.1.1.-
   H+ + Methylglyoxal + Nicotinamide adenine dinucleotide phosphate - reduced => Acetol cytosol + Nicotinamide adenine dinucleotide phosphate  (cytosol)
   Genes: dkgA or dkgB or yeaE or yghZ

3. Glyoxalase III, EC 4.2.1.130
   H2O + Methylglyoxal => H+ + D-Lactate  (cytosol)

4. D-Lactaldehyde:NAD+ 1-oxidoreductase, EC 1.1.1.79, 1.1.1.78
   H+ + Methylglyoxal + Nicotinamide adenine dinucleotide - reduced => D-Lactaldehyde + Nicotinamide adenine dinucleotide  (cytosol)
   Genes: gldA

5. Lacaldehyde reductase (R-propane-1,2-diol forming), EC 1.1.1.77
   H+ + D-Lactaldehyde + Nicotinamide adenine dinucleotide - reduced <=> (R)-Propane-1,2-diol + Nicotinamide adenine dinucleotide  (cytosol)

6. L-Lactaldehyde:NADP+ 1-oxidoreductase, EC 1.1.1.283, 1.2.1.49
   H+ + Methylglyoxal + Nicotinamide adenine dinucleotide phosphate - reduced => L-Lactaldehyde + Nicotinamide adenine dinucleotide phosphate  (cytosol)

7. Lactoylglutathione lyase, EC 4.4.1.5
   Reduced glutathione + Methylglyoxal => (R)-S-Lactoylglutathione  (cytosol)
   Genes: gloA

8. Hydroxyacylglutathione hydrolase, EC 3.1.2.6
   H2O + (R)-S-Lactoylglutathione => Reduced glutathione + H+ + D-Lactate  (cytosol)
   Genes: gloB

9. Methylglyoxal synthase, EC 4.2.3.3
   Dihydroxyacetone phosphate => Methylglyoxal + Phosphate  (cytosol)
   Genes: mgsA

Genes: dkgA, dkgB, yeaE, yghZ, gloB, gldA, gloA, mgsA

Subsystem: Methylglyoxal Metabolism